Pathway: lipid IV(A) biosynthesis
Organism: Burkholderia vietnamiensis (strain G4 / LMG 22486) (Burkholderia cepacia (strain R1808))

Class: Glycolipid biosynthesis

Sub-pathway: lipid IV(A) from (3R)-3-hydroxytetradecanoyl-[acyl-carrier-protein] and UDP-N-acetyl-alpha-D-glucosamine
Step 1 of 6: Acyl-[acyl-carrier-protein]--UDP-N-acetylglucosamine O-acyltransferase, gene lpxA (Bcep1808_1913), UniProt A4JF63, EC 2.3.1.129
  a (3R)-hydroxyacyl-[ACP] + UDP-N-acetyl-alpha-D-glucosamine = a UDP-3-O-[(3R)-3-hydroxyacyl]-N-acetyl-alpha-D-glucosamine + holo-[ACP] [RHEA:67812]
  Location: Cytoplasm
  Evidence for the pathway: by sequence model
Step 2 of 6: UDP-3-O-acyl-N-acetylglucosamine deacetylase, gene lpxC (Bcep1808_0542), UniProt A4JBA1, EC 3.5.1.108
  a UDP-3-O-[(3R)-3-hydroxyacyl]-N-acetyl-alpha-D-glucosamine + H2O = a UDP-3-O-[(3R)-3-hydroxyacyl]-alpha-D-glucosamine + acetate [RHEA:67816]
  Cofactors: Zn(2+)
  Function: Catalyzes the hydrolysis of UDP-3-O-myristoyl-N-acetylglucosamine to form UDP-3-O-myristoylglucosamine and acetate, the committed step in lipid A biosynthesis.
  Evidence for the pathway: by sequence model
Step 6 of 6: Tetraacyldisaccharide 4'-kinase, gene lpxK (Bcep1808_2638), UniProt A4JH77, EC 2.7.1.130
  a lipid A disaccharide + ATP = a lipid IVA + ADP + H(+) [RHEA:67840]
  Function: Transfers the gamma-phosphate of ATP to the 4'-position of a tetraacyldisaccharide 1-phosphate intermediate (termed DS-1-P) to form tetraacyldisaccharide 1,4'-bis-phosphate (lipid IVA).
  Evidence for the pathway: by sequence model
